Organism: Drosophila melanogaster (Fruit fly)

Member: Arylalkylamine N-acetyltransferase-like 2, gene AANATL2, UniProt Q9VMG0, EC 2.3.1.87, 2.3.2.-
  a 2-arylethylamine + acetyl-CoA => an N-acetyl-2-arylethylamine + CoA + H(+) [RHEA:20497] PMID:11098219, PMID:24444601, PMID:26476413, PMID:31385627
  serotonin + acetyl-CoA => N-acetylserotonin + CoA + H(+) [RHEA:25217] PMID:24444601, PMID:26476413
  serotonin + butanoyl-CoA => N-butanoylserotonin + CoA + H(+) [RHEA:66164] PMID:26476413
  serotonin + hexadecanoyl-CoA => N-hexadecanoyl-serotonin + CoA + H(+) [RHEA:51384] PMID:24444601
  serotonin + octadecanoyl-CoA => N-octadecanoyl-serotonin + CoA + H(+) [RHEA:51400] PMID:24444601, PMID:26476413
  serotonin + (9Z)-octadecenoyl-CoA => N-(9Z-octadecenoyl)-serotonin + CoA + H(+) [RHEA:51392] PMID:24444601, PMID:26476413
  serotonin + (5Z,8Z,11Z,14Z)-eicosatetraenoyl-CoA => N-[(5Z,8Z,11Z,14Z)-eicosatetraenoyl]-serotonin + CoA + H(+) [RHEA:51396] PMID:24444601
  dopamine + acetyl-CoA => N-acetyldopamine + CoA + H(+) [RHEA:51388] PMID:24444601
  dopamine + hexadecanoyl-CoA => N-hexadecanoyl-dopamine + CoA + H(+) [RHEA:51376] PMID:24444601
  dopamine + (9Z)-octadecenoyl-CoA => N-(9Z-octadecanoyl)-dopamine + CoA + H(+) [RHEA:51380] PMID:24444601
  tyramine + acetyl-CoA => N-acetyltyramine + CoA + H(+) [RHEA:66136] PMID:26476413
  tyramine + butanoyl-CoA => N-butanoyltyramine + CoA + H(+) [RHEA:66156] PMID:26476413
  octopamine + acetyl-CoA => N-acetyloctopamine + CoA + H(+) [RHEA:66140] PMID:26476413
  5-methoxytryptamine + acetyl-CoA => melatonin + CoA + H(+) [RHEA:66144] PMID:26476413
  2-phenylethylamine + acetyl-CoA => N-(2-phenylethyl)acetamide + CoA + H(+) [RHEA:66148] PMID:26476413
  tryptamine + acetyl-CoA => N-acetyltryptamine + CoA + H(+) [RHEA:66196] PMID:26476413
  Regulation: When length of the acyl-CoA aliphatic chain is increased, it begins to occupy the binding site for the amine substrate, leading to non-productive amine binding which results in a decrease in the rate of catalysis (PubMed:26476413). Inhibited by tyrosol (an analog of tyramine) (PubMed:26476413). Tyramine or octopamine are not substrates when the acyl acceptor is oleoyl-CoA (PubMed:24444601).
  Function: Catalyzes the formation of long-chain N-acylserotonins and N-acyldopamines, which are important cellular signaling lipids (PubMed:24444601, PubMed:31385627). Catalyzes in vitro the formation of various N-acetyl-2-arylethylamines such as N-acetyltryptamine and melatonin (PubMed:11098219, PubMed:26476413).
  Evidence for the pathway: experimental (PMID:31385627)

Pathway: Lipid metabolism in Drosophila melanogaster (Fruit fly).
